Organism: Homo sapiens

Regulation collected from pathway and interaction resources:
E2F4 (Transcription factor E2F4) regulates transcription of [this gene product] [HTRIdb; PMID 17531812]
Binding partners, no direction known: LCE1D [HuRI, IntAct; PMID 32296183]; LCE1E [HuRI, IntAct; PMID 32296183]

Intercellular roles and location: intracellular

Target: KRTAP5-11
Identifier: Q6L8G4
Protein name: Keratin-associated protein 5-11